Reaction: hexadecanoate + 7 ubiquinone-8 + ATP + 8 CoA + 7 NAD(+) + 7 H2O = 7 NADH + 8 acetyl-CoA + diphosphate + 7 ubiquinol-8 + 7 H(+) + AMP
Mass and charge balanced.
Compounds:
- hexadecanoate (MNXM108; chebi:7896), C16H31O2, charge -1, SMILES CCCCCCCCCCCCCCCC(=O)[O-]
- ubiquinone-8 (MNXM1368798; chebi:61683), C49H74O4, charge 0, SMILES COC1=C(OC)C(=O)C(C/C=C(\C)CC/C=C(\C)CC/C=C(\C)CC/C=C(\C)CC/C=C(\C)CC/C=C(\C)CC/C=C(\C)CCC=C(C)C)=C(C)C1=O
- ATP (MNXM3; chebi:30616), C10H12N5O13P3, charge -4, SMILES NC1=NC=NC2=C1N=CN2[C@@H]1O[C@H](COP(=O)([O-])OP(=O)([O-])OP(=O)([O-])[O-])[C@@H](O)[C@H]1O
- CoA (MNXM727276; chebi:57287), C21H32N7O16P3S, charge -4, SMILES CC(C)(COP(=O)([O-])OP(=O)([O-])OC[C@H]1O[C@@H](N2C=NC3=C2N=CN=C3N)[C@H](O)[C@@H]1OP(=O)([O-])[O-])[C@@H](O)C(=O)NCCC(=O)NCCS
- NAD(+) (MNXM8; chebi:57540), C21H26N7O14P2, charge -1, SMILES NC(=O)C1=CC=C[N+]([C@@H]2O[C@H](COP(=O)([O-])OP(=O)([O-])OC[C@H]3O[C@@H](N4C=NC5=C4N=CN=C5N)[C@H](O)[C@@H]3O)[C@@H](O)[C@H]2O)=C1
- H2O (WATER; mnx:WATER), H2O, charge 0, SMILES [H]O[H]
- NADH (MNXM10; chebi:57945), C21H27N7O14P2, charge -2, SMILES NC(=O)C1=CN([C@@H]2O[C@H](COP(=O)([O-])OP(=O)([O-])OC[C@H]3O[C@@H](N4C=NC5=C4N=CN=C5N)[C@H](O)[C@@H]3O)[C@@H](O)[C@H]2O)C=CC1
- acetyl-CoA (MNXM1104266; chebi:57288), C23H34N7O17P3S, charge -4, SMILES CC(=O)SCCNC(=O)CCNC(=O)[C@H](O)C(C)(C)COP(=O)([O-])OP(=O)([O-])OC[C@H]1O[C@@H](N2C=NC3=C2N=CN=C3N)[C@H](O)[C@@H]1OP(=O)([O-])[O-]
- diphosphate (MNXM11; chebi:33019), HO7P2, charge -3, SMILES [H]OP(=O)([O-])OP(=O)([O-])[O-]
- ubiquinol-8 (MNXM191; chebi:61682), C49H76O4, charge 0, SMILES COC1=C(O)C(C)=C(C/C=C(\C)CC/C=C(\C)CC/C=C(\C)CC/C=C(\C)CC/C=C(\C)CC/C=C(\C)CC/C=C(\C)CCC=C(C)C)C(O)=C1OC
- H(+) (MNXM1; mnx:PROTON), H, charge 1, SMILES [H+]
- AMP (MNXM728294; chebi:456215), C10H12N5O7P, charge -2, SMILES NC1=NC=NC2=C1N=CN2[C@@H]1O[C@H](COP(=O)([O-])[O-])[C@@H](O)[C@H]1O

The same reaction in each source database:
- ModelSEED: 7 H2O + ATP + 7 NAD + 8 CoA + Palmitate + 7 Ubiquinone-8 = 7 NADH + PPi + AMP + 8 Acetyl-CoA + 8 H+ + 7 Ubiquinol-8

Names: Fatty acid oxidation (hexadecanoate:ubiquinone); FAO6

Source identifiers: ModelSEED rxn13698
MetaNetX MNXR137652
